Citric Acid Cycle in Escherichia coli W
Subsystem of iWFL_1372, a genome-scale metabolic model of Escherichia coli W. It holds 14 reactions and 21 genes.

reaction | equation | compartment | EC | gene rule | PMID
FRD3: Fumarate reductase | 2-Demethylmenaquinol 8 + Fumarate → 2-Demethylmenaquinone 8 + Succinate | cytosol | 1.3.99.1 | frdD and frdC and frdB and frdA | -
SUCOAS: Succinyl-CoA synthetase (ADP-forming) | ATP + CoA + Succinate ⇌ ADP + Phosphate + Succinyl-CoA | cytosol | 6.2.1.5 | sucC and sucD | -
FUM: Fumarase | Fumarate + H2O ⇌ L-Malate | cytosol | 4.2.1.2 | fumA or fumC | -
MDH: Malate dehydrogenase | L-Malate + NAD+ ⇌ H+ + NADH + Oxaloacetate | cytosol | 1.1.1.37, 1.1.1.299 | mdh | -
CS: Citrate synthase | Acetyl-CoA + H2O + Oxaloacetate → Citrate + CoA + H+ | cytosol | 2.3.3.16, 2.3.3.1, 2.3.3.3 | gltA | -
ACONTa: Aconitase (half-reaction A, Citrate hydro-lyase) | Citrate ⇌ Cis-Aconitate + H2O | cytosol | 4.2.1.3 | acnB or acnA | -
ACONTb: Aconitase (half-reaction B, Isocitrate hydro-lyase) | Cis-Aconitate + H2O ⇌ Isocitrate | cytosol | 4.2.1.3 | acnB or acnA | -
ICDHyr: Isocitrate dehydrogenase (NADP) | Isocitrate + NADP+ ⇌ 2-Oxoglutarate + CO2 + NADPH | cytosol | 1.1.1.42 | icd | -
AKGDH: 2-Oxogluterate dehydrogenase | 2-Oxoglutarate + CoA + NAD+ → CO2 + NADH + Succinyl-CoA | cytosol | 1.2.1.52, 2.3.1.61, 1.8.1.4, 1.2.4.2 | lpd and sucA and sucB | -
CITL: Citrate lyase | Citrate → Acetate + Oxaloacetate | cytosol | 4.1.3.6 | (citF and citE and citD) and citX | -
MOX: Malate oxidase | L-Malate + O2 ⇌ Hydrogen peroxide + Oxaloacetate | cytosol | 1.1.5.4 | - | -
MDH2: Malate dehydrogenase (ubiquinone 8 as acceptor) | L-Malate + Ubiquinone-8 → Oxaloacetate + Ubiquinol-8 | cytosol | - | mqo | -
MDH3: Malate dehydrogenase (menaquinone 8 as acceptor) | L-Malate + Menaquinone 8 → Menaquinol 8 + Oxaloacetate | cytosol | - | mqo | -
FRD2: Fumarate reductase | Fumarate + Menaquinol 8 → Menaquinone 8 + Succinate | cytosol | - | frdD and frdC and frdB and frdA | -